L-isoleucine biosynthesis in Caulobacter vibrioides (strain ATCC 19089 / CIP 103742 / CB 15) (Caulobacter crescentus)

Class: Amino-acid biosynthesis

Sub-pathway: L-isoleucine from 2-oxobutanoate
Step 2 of 4: Ketol-acid reductoisomerase (NADP(+)), gene ilvC (CC_2120), UniProt Q9A6H4, EC 1.1.1.86
  (2R)-2,3-dihydroxy-3-methylbutanoate + NADP(+) = (2S)-2-acetolactate + NADPH + H(+) [RHEA:22068]
  (2R,3R)-2,3-dihydroxy-3-methylpentanoate + NADP(+) = (S)-2-ethyl-2-hydroxy-3-oxobutanoate + NADPH + H(+) [RHEA:13493]
  Cofactors: Mg(2+)
  Evidence for the pathway: by sequence model
Step 3 of 4: Dihydroxy-acid dehydratase, gene ilvD (CC_3044), UniProt P55186, EC 4.2.1.9
  (2R)-2,3-dihydroxy-3-methylbutanoate => 3-methyl-2-oxobutanoate + H2O [RHEA:24809]
  (2R,3R)-2,3-dihydroxy-3-methylpentanoate => (S)-3-methyl-2-oxopentanoate + H2O [RHEA:27694]
  Cofactors: [2Fe-2S] cluster, Mg(2+)
  Function: Functions in the biosynthesis of branched-chain amino acids. Catalyzes the dehydration of (2R,3R)-2,3-dihydroxy-3-methylpentanoate (2,3-dihydroxy-3-methylvalerate) into 2-oxo-3-methylpentanoate (2-oxo-3-methylvalerate) and of (2R)-2,3-dihydroxy-3-methylbutanoate (2,3-dihydroxyisovalerate) into 2-oxo-3-methylbutanoate (2-oxoisovalerate), the penultimate precursor to L-isoleucine and L-valine, respectively.
  Evidence for the pathway: by sequence model
